MNXR198902: 4-coumarate--CoA ligase

Reaction: diphosphate + caffeoyl-CoA + AMP = caffeic acid + 3 H(+) + ATP + CoA
Mass and charge balanced.
Compounds:
- diphosphate (MNXM11; chebi:33019), HO7P2, charge -3, SMILES [H]OP(=O)([O-])OP(=O)([O-])[O-]
- caffeoyl-CoA (MNXM1369520; chebi:15518), C30H42N7O19P3S, charge 0, SMILES CC(C)(COP(=O)(O)OP(=O)(O)OC[C@H]1O[C@@H](N2C=NC3=C2N=CN=C3N)[C@H](O)[C@@H]1OP(=O)(O)O)[C@@H](O)C(=O)NCCC(=O)NCCSC(=O)C=CC1=CC=C(O)C(O)=C1
- AMP (MNXM728294; chebi:456215), C10H12N5O7P, charge -2, SMILES NC1=NC=NC2=C1N=CN2[C@@H]1O[C@H](COP(=O)([O-])[O-])[C@@H](O)[C@H]1O
- caffeic acid (MNXM1370996; chebi:36281), C9H8O4, charge 0, SMILES O=C(O)C=CC1=CC(O)=C(O)C=C1
- H(+) (MNXM1; mnx:PROTON), H, charge 1, SMILES [H+]
- ATP (MNXM3; chebi:30616), C10H12N5O13P3, charge -4, SMILES NC1=NC=NC2=C1N=CN2[C@@H]1O[C@H](COP(=O)([O-])OP(=O)([O-])OP(=O)([O-])[O-])[C@@H](O)[C@H]1O
- CoA (MNXM727276; chebi:57287), C21H32N7O16P3S, charge -4, SMILES CC(C)(COP(=O)([O-])OP(=O)([O-])OC[C@H]1O[C@@H](N2C=NC3=C2N=CN=C3N)[C@H](O)[C@@H]1OP(=O)([O-])[O-])[C@@H](O)C(=O)NCCC(=O)NCCS
EC numbers: 6.2.1.12 (4-coumarate--CoA ligase)

The same reaction in each source database:
- SABIO-RK 12842: ATP + Coenzyme A + Caffeate = Diphosphate + AMP + Caffeoyl-CoA
